Cavinine
KEGG compound C08524

Properties:
* Formula: C18H21NO6
* Exact mass: 347.1369
* Mol weight: 347.36

Classification:
* Phytochemical compounds > Alkaloids > Alkaloids derived from tyrosine > Isoquinoline alkaloids

Cross-references:
* CAS: 58189-38-1
* PubChem: 10717
* KNApSAcK: C00001568
* NIKKAJI: J123.505B
